A KEGG ortholog group

[Functional classification]
* KEGG Orthology (KO) > Brite Hierarchies > Protein families: signaling and cellular processes > Transporters
* Transporters > Solute carrier family (SLC) > SLC21/ASLCO: Organic anion transporter

Name of this ortholog: solute carrier organic anion transporter family, member 6A
KEGG ortholog K14357
Symbol: SLCO6A

[Genes in model organisms]
* Homo sapiens (human): SLCO6A1
* Mus musculus (house mouse): Gm7133, Gm7135, Slco6d1, Slco6c1
* Rattus norvegicus (rat): Slco6c1, Slco6d1

[Cross-references]
* TC: 2.A.60.1

[References]
* Hagenbuch B and Meier PJ. Organic anion transporting polypeptides of the OATP/ SLC21 family: phylogenetic classification as OATP/ SLCO superfamily, new nomenclature and molecular/functional properties. Pflugers Arch 447:653-65 (2004) doi:10.1007/s00424-003-1168-y
* Suzuki T et al. Identification and characterization of novel rat and human gonad-specific organic anion transporters. Mol Endocrinol 17:1203-15 (2003) doi:10.1210/me.2002-0304
